TACR3
Organism: Homo sapiens
Identifier: P29371
Protein name: Neuromedin-K receptor

Regulation collected from pathway and interaction resources:
1. TAC1 (Protachykinin-1) activates TACR3 [CellPhoneDB, CellTalkDB, EMBRACE, Fantom5, Guide2Pharma, HPMR, HPRD, Ramilowski2015, STRING, Wang, connectomeDB2020, iTALK, scConnect; PMID 10189055, 10866201, 11226387, 1312036, 2176308, 7557266, 8990205, 9190866, 9272936]
2. TAC3 (Tachykinin-3) activates TACR3 [CellChatDB, CellPhoneDB, CellTalkDB, EMBRACE, Fantom5, Guide2Pharma, HPMR, HPRD, KEGG, KEGG-MEDICUS, Ramilowski2015, STRING, Wang, connectomeDB2020, iTALK; PMID 10189055, 10866201, 11226387, 1312036, 2176308, 7557266, 8990205, 9190866]
3. TAC4 (Tachykinin-4) acts on TACR3 [CellTalkDB, EMBRACE, Fantom5, HPMR, HPRD, Ramilowski2015, connectomeDB2020, iTALK; PMID 1178650311786500, 11786503]
4. Binding partners, no direction known: GPRASP1 [HPRD, InnateDB; PMID 15452121]

Intercellular roles and location: cell surface, plasma membrane, receptor, transmembrane